S-adenosyl-L-methionine biosynthesis in Clostridium perfringens (strain SM101 / Type A)

Class: Amino-acid biosynthesis

Sub-pathway: S-adenosyl-L-methionine from L-methionine
Step 1 of 1: S-adenosylmethionine synthase, gene metK (CPR_2145), UniProt Q0SR05, EC 2.5.1.6
  L-methionine + ATP + H2O = S-adenosyl-L-methionine + phosphate + diphosphate [RHEA:21080]
  Cofactors: Mg(2+), K(+)
  Location: Cytoplasm
  Evidence for the pathway: by sequence model
